Reaction: (3S)-3-hydroxydodecanoyl-CoA (MNXM1104711) + (R)-carnitine (MNXM1105737) = 3-hydroxydodecanoylcarnitine (MNXM150910) + CoA (MNXM727276)
Mass and charge balanced.

The same reaction in each source database:
- BiGG: Coenzyme A + 3-hydroxydodecanoylcarnitine = (S)-3-Hydroxydodecanoyl-CoA + L-Carnitine

Names: Production of 3-OHdodecanoylcarnitinec

Source identifiers: BiGG C12OHc
MetaNetX MNXR96379
